MetaCyc pathway: 11-cis-3-hydroxyretinal biosynthesis

10 reactions in ModelSEED biochemistry, ordered through shared intermediates.

1. rxn23613 | zeaxanthin 15,15'-isomerooxygenase | 2 NADH + 2 O2 + 2 H+ + Zeaxanthin => 2 H2O + 2 NAD + (3R)-11-cis-3-hydroxyretinal + (3R)-all-trans-3-hydroxyretinal | EC 1.14.13.-
2. rxn23614 | RXN-13356.c | (3R)-11-cis-3-hydroxyretinal + Retinoid-binding-proteins <=> H2O + 3R-11-cis-3-hydroxyretinal-RBPs
3. rxn23616 | all-trans-3-hydroxyretinol dehydrogenase | NADP + 3R-all-trans-3-hydroxyretinol-RBPs <=> NADPH + H+ + 3R-All-trans-3-hydroxyretinal-RBPs | EC 1.1.1.-
4. rxn23623 | all-trans-3-hydroxyretinol epimerase | 3R-all-trans-3-hydroxyretinol-RBPs <=> 3S-all-trans-3-hydroxyretinol-RBPs | EC 5.1.2.-
5. rxn23617 | (3S)-3-hydroxyretinol isomerase | 3S-all-trans-3-hydroxyretinol-RBPs <=> 3S-11-cis-3-hydroxyretinol-RBPs | EC 5.3.3.-
6. rxn23619 | (3S)-11-cis-3-hydroxyretinol dehydrogenase | NADP + 3S-11-cis-3-hydroxyretinol-RBPs <=> NADPH + H+ + 3S-11-cis-3-hydroxyretinal-RBPs | EC 1.1.1.-
7. rxn48366 | unnamed reaction | O2 + Zeaxanthin => (3R)-11-cis-3-hydroxyretinal + (3R)-all-trans-3-hydroxyretinal
8. rxn23615 | RXN-13357.c | (3R)-all-trans-3-hydroxyretinal + Retinoid-binding-proteins <=> H2O + 3R-All-trans-3-hydroxyretinal-RBPs
9. rxn40512 | unnamed reaction | (3R)-all-trans-3-hydroxyretinal + Retinoid-binding-proteins <=> 3R-All-trans-3-hydroxyretinal-RBPs
10. rxn47579 | unnamed reaction | (3R)-11-cis-3-hydroxyretinal + Retinoid-binding-proteins <=> 3R-11-cis-3-hydroxyretinal-RBPs

Classes: Visual Cycles; Vitamin A Biosynthesis; Vitamin Biosynthesis; Cofactor, Prosthetic Group, Electron Carrier, and Vitamin Biosynthesis